Pathway figure: Marine Natural Products in Clinical Use
Paper: Marine Natural Products in Clinical Use. Neshatul Haque, et al. Mar Drugs. 2022 Aug;20(8):528. PMC9410185, F8
Candidate Homo sapiens genes, from OCR of the figure and alias matching: INS, AZIN2, GADL1, TNFRSF8, CD79B

Caption: Schematic representation of the major mechanisms of action of brentuximab and polatuzumab: (A) binding of the ADC to the cell surface antigen (CD30/CD79b); (B) internalization of the ADC–cell surface antigen complex into the cell; (C) transportation of the ADC to the lysosome; (D) release of MMAE by lysosomal enzyme hydrolysis and the inhibition of tubule polymerization, resulting in apoptosis and cell death. The elimination of MMAE is mostly through CYP3A4/5 metabolic pathway and excretion via bile and feces. The half-life of MMAE is much shorter (~2.5 h) than that of the MMAE–antibody conjugate, which is 2.5–3 days [].
